Target: MED16
Organism: Homo sapiens
Identifier: Q9Y2X0
Protein name: Mediator of RNA polymerase II transcription subunit 16

Regulation collected from pathway and interaction resources:
1. E2F4 (Transcription factor E2F4) regulates transcription of MED16 [HTRIdb; PMID 17531812]
2. STAT1 (Signal transducer and activator of transcription 1-alpha/beta) induces transcription of MED16 [DoRothEA-A, ENCODE-proximal, HOCOMOCO, ORegAnno, PAZAR, DoRothEA confidence A; PMID 22951020]
3. Binding partners, no direction known: CDK19 [HINT, SPIKE; PMID 32707033, 33961781, 17145710]; MED10 [HINT, SPIKE; PMID 14576168, 15175163, 24882805, 33961781, 35271311, 17145710]; MED14 [HINT, SPIKE; PMID 24882805, 33707221, 33958484, 35271311, 36201575, 17145710]; MED19 [HINT, SPIKE; PMID 14576168, 15175163, 21729782, 33961781, 35271311, 17145710]; MED23 [HINT, IntAct; PMID 24882805, 25281560, 33707221, 33958484, 33961781, 36201575]; MED25 [HINT, IntAct; PMID 24882805, 25792360, 33707221, 33958484, 35271311, 36201575]; MED26 [HINT, SPIKE; PMID 15175163, 21729782, 17145710]; MED29 [HINT, SPIKE; PMID 15175163, 33707221, 33958484, 33961781, 35271311, 36201575, 17145710]; MED9 [HINT, HPRD, SPIKE; PMID 14638676, 15175163, 35271311, 17145710]

Intercellular roles and location: intracellular